Reaction: H2O + trans,trans-Farnesyl diphosphate <-> Diphosphate + Cubebol (SABIO-RK)

Coprinopsis cinerea: cubebol synthase (EC 4.2.3.91), COP4 (A8NU13). Source: Sesquiterpene synthases Cop4 and Cop6 from Coprinus cinereus: catalytic promiscuity and cyclization of farnesyl pyrophosphate geometric isomers (PMID 20419721).
  - trans,trans-Farnesyl diphosphate + H2O => Diphosphate + Cubebol; cofactor Mg2+; recombinant; pH 8, 30 °C; concentration(Mg2+) 0.01 M, concentration(unknown compound) 0.2 mg/ml, kcat/Km(trans,trans-Farnesyl diphosphate) 1000 M^-1 s^-1, kcat 0.012 ± 0.001 s^-1, Km(trans,trans-Farnesyl diphosphate) 1.1e-05 ± 3e-06 M, concentration(trans,trans-Farnesyl diphosphate) 1e-06 to 0.0001 M